Unfolded protein response in immunity and inflammation
The unfolded protein response in immunity and inflammation. Joep Grootjans, et al. Nat Rev Immunol. ;16(8):469-484. PMC5310224, F4

a | Intestinal epithelial cells, particularly Paneth cells, have a well-developed endoplasmic reticulum (ER) to manage their high secretory demands, including the production of antimicrobial proteins such as lysozyme and defensins. b | Deletion of X-box binding protein 1 (XBP1) in the small intestinal epithelium (Xbp1ΔIEC mice) induces ER stress, resulting in hypomorphic Paneth cells that have signs of inositol-requiring enzyme 1α (IRE1α) hyperactivation and downstream activation of nuclear factor-κB (NF-κB) and JUN N-terminal kinase (JNK). The induction of autophagy through the PKR-like ER kinase (PERK)-eukaryotic translation initiation factor 2α (eIF2α)-activating transcription factor 4 (ATF4) axis of the unfolded protein response (UPR) alleviates ER stress. c | Simultaneous deletion of XBP1 and autophagy-related 16 like 1 (ATG16L1) in the small intestinal epithelium thus further increases ER stress and ER stress-induced inflammation. Hypothetically, ER stress, which induces caspase 3, could be an important pathway responsible for the degradation of ATG16L1 in patients carrying the Crohn’s disease risk allele ATG16L1T300A, which is prone to caspase 3-mediated cleavage.
